Candidate Homo sapiens genes, from OCR of the figure and alias matching: KDSR, CERS3, SMS, PC

Caption: General scheme of the SBP in Tritryps. Substrates, products, enzymes and effective/potential (?) inhibitors of the four (1–4) initial SBP steps are indicated as described in the text and in .
Paper: The Sphingolipid Biosynthetic Pathway Is a Potential Target for Chemotherapy against Chagas Disease. Carolina Macedo Koeller, et al. Enzyme Res. 2011;2011:648159. PMC3092604, F1
Pathway figure: General scheme of the SBP in Tritryps
